Curated chemical-gene interactions, Comparative Toxicogenomics Database
Organism: Homo sapiens

The compound results in increased expression of mRNA:
- ALOX5, LTA4H, LTC4S, PTGES, PTGES2, PTGS2, SOD1 (PMID 20840853)
- CASP3, CASP4, CASP6, CASP8, CASP9 (PMID 12208782)
- MT-CO2, IRF3, MT-ND2 (PMID 32142722)
- DGAT1, PNPLA2, PPARGC1B (PMID 36106344)
- CAV1 (PMID 21457723)
- STK11 (PMID 37481222)

The compound results in decreased expression of mRNA:
- AKT1, BAK1, BAX, BCL2, BCL2L1, BIK, MCL1, PDK1 (PMID 12208782)
- MT-ATP8, MT-CYB, OGG1, TFAM (PMID 32142722)
- GSTA3, GSTA4, SOD2 (PMID 20840853)
- PPARGC1A (PMID 36106344)

The compound results in increased expression of protein:
- DGAT1, PNPLA2, PPARGC1B (PMID 36106344)
- PARP1, PCNA, PTGS2 (PMID 20840853)
- CASP3, CASP4 (PMID 12208782)
- HSP90AA1, NLRP3 (PMID 37914412)
- CAV1 (PMID 21457723)
- CCNB1 (PMID 20469912)
- IL1A (PMID 11428619)
- TP53 (PMID 19111594)

The compound results in increased phosphorylation of protein:
- ATM, ATR, CDC25A, CDC25C, CDK1, CDK2, CHEK1 (PMID 20469912)
- CAMK2A, H2AX (PMID 37481222)
- CHEK2, TP53 (PMID 19111594)
- LIPE (PMID 36106344)

The compound results in decreased expression of protein:
- AKT1, PDK1 (PMID 12208782)
- CDC37, SQSTM1 (PMID 37481222)
- IL1A, IL1R2 (PMID 11031321)
- IL6 (PMID 11428619)
- SIRT1 (PMID 36106344)

The compound results in increased activity of protein:
- CASP3 (PMID 12208782)
- PARP1 (PMID 26383632)
- TRPA1 (PMID 27738742)

The compound results in increased expression of protein modified form:
- CASP3, PARP1 (PMID 20469912)
- H2AX (PMID 20840853)

The compound results in decreased activity of protein:
- HSP90AA1 (PMID 37481222)
- POR (PMID 20561902)
- TXNRD1 (PMID 20345183)

The compound results in decreased phosphorylation of protein:
- PRKAA1, PRKAA2 (PMID 37481222)

The compound affects the expression of protein:
- IL1RN (PMID 11428619)

The compound results in decreased stability of protein:
- STK11 (PMID 37481222)

Interactions in context:
- the compound inhibits the reaction [PNPLA2 protein binds to ABHD5 protein] (PMID 36106344)
- the compound results in decreased phosphorylation of and results in decreased activity of AKT1 protein (PMID 12208782)
- ATM protein affects the reaction [the compound results in increased phosphorylation of CHEK2 protein] (PMID 19111594)
- ATM protein affects the reaction [the compound results in increased phosphorylation of TP53 protein] (PMID 19111594)
- ATR protein affects the reaction [the compound results in increased phosphorylation of CHEK2 protein] (PMID 19111594)
- ATR protein affects the reaction [the compound results in increased phosphorylation of TP53 protein] (PMID 19111594)
- SNX-5422 inhibits the reaction [the compound results in increased cleavage of CASP1 protein] (PMID 37914412)
- tanespimycin inhibits the reaction [the compound results in increased cleavage of CASP1 protein] (PMID 37914412)
- SNX-5422 inhibits the reaction [the compound results in increased cleavage of CASP3 protein] (PMID 37914412)
- tanespimycin inhibits the reaction [the compound results in increased cleavage of CASP3 protein] (PMID 37914412)
- 2-morpholin-4-yl-6-thianthren-1-yl-pyran-4-one inhibits the reaction [the compound results in increased phosphorylation of CHEK2 protein] (PMID 19111594)
- Wortmannin inhibits the reaction [the compound results in increased phosphorylation of CHEK2 protein] (PMID 19111594)
- SNX-5422 inhibits the reaction [the compound results in increased expression of HSP90AA1 protein] (PMID 37914412)
- tanespimycin inhibits the reaction [the compound results in increased expression of HSP90AA1 protein] (PMID 37914412)
- the compound results in decreased expression of and results in increased secretion of IL1RN protein (PMID 11031321)
- the compound results in increased phosphorylation of and results in increased activity of LIG1 protein (PMID 16700562)
- N(6),N(6)-dimethyladenine inhibits the reaction [the compound results in increased phosphorylation of LIG1 protein] (PMID 16700562)
- Wortmannin inhibits the reaction [the compound results in increased phosphorylation of LIG1 protein] (PMID 16700562)
- SNX-5422 inhibits the reaction [the compound results in increased expression of NLRP3 protein] (PMID 37914412)
- tanespimycin inhibits the reaction [the compound results in increased expression of NLRP3 protein] (PMID 37914412)
- PARP1 protein affects the susceptibility to the compound (PMID 19111594)
- [POR protein co-treated with the compound] results in increased chemical synthesis of Hydrogen Peroxide (PMID 20561902)
- the compound affects the expression of and affects the localization of PPARGC1A protein (PMID 36106344)
- [the compound results in increased degradation of STK11 protein] which results in decreased phosphorylation of PRKAA1 protein (PMID 37481222)
- bafilomycin A1 inhibits the reaction [the compound results in decreased expression of PRKAA1 protein] (PMID 37481222)
- Metformin inhibits the reaction [the compound results in decreased phosphorylation of PRKAA1 protein] (PMID 37481222)
- [the compound results in increased degradation of STK11 protein] which results in decreased phosphorylation of PRKAA2 protein (PMID 37481222)
- bafilomycin A1 inhibits the reaction [the compound results in decreased expression of PRKAA2 protein] (PMID 37481222)
- Metformin inhibits the reaction [the compound results in decreased phosphorylation of PRKAA2 protein] (PMID 37481222)
- bafilomycin A1 inhibits the reaction [the compound results in decreased expression of SQSTM1 protein] (PMID 37481222)
- VER 155008 inhibits the reaction [the compound results in decreased expression of SQSTM1 protein] (PMID 37481222)
- the compound results in decreased expression of and results in decreased phosphorylation of STK11 protein (PMID 37481222)
- bafilomycin A1 inhibits the reaction [the compound results in decreased expression of STK11 protein] (PMID 37481222)
- Bortezomib inhibits the reaction [the compound results in decreased expression of and results in decreased phosphorylation of STK11 protein] (PMID 37481222)
- Metformin inhibits the reaction [the compound results in decreased phosphorylation of STK11 protein] (PMID 37481222)
- VER 155008 inhibits the reaction [the compound results in decreased expression of STK11 protein] (PMID 37481222)
- Acetylcysteine inhibits the reaction [the compound results in decreased expression of TFAM mRNA] (PMID 32142722)
- 2-morpholin-4-yl-6-thianthren-1-yl-pyran-4-one inhibits the reaction [the compound results in increased phosphorylation of TP53 protein] (PMID 19111594)
- Wortmannin inhibits the reaction [the compound results in increased phosphorylation of TP53 protein] (PMID 19111594)
- [the compound results in increased activity of TRPA1 protein] which results in increased uptake of Calcium (PMID 27738742)
- 4-(4-chlorophenyl)-3-methylbut-3-en-2-oxime inhibits the reaction [[the compound results in increased activity of TRPA1 protein] which results in increased uptake of Calcium] (PMID 27738742)
- TRPA1 protein results in increased susceptibility to the compound (PMID 25395009, 27738742)
- TXNRD1 protein affects the susceptibility to the compound (PMID 20345183)
- XPA protein affects the susceptibility to the compound (PMID 19111594)
- XPA results in decreased susceptibility to the compound (PMID 22119920)

Effects on cell and tissue processes:
- the compound affects ATP biosynthetic process, in Lung, Bronchi, Epithelial Cells, Cell Line (PMID 37481222)
- the compound results in increased cell death, in Skin, Keratinocytes, Cells, Cultured (PMID 28285101)
- the compound results in decreased cellular metabolic process, in Bronchi, Epithelial Cells, Cell Line, Transformed (PMID 36106344)
- the compound results in increased DNA alkylation, in Keratinocytes, Cell Line (PMID 26383629)
- the compound affects lipid biosynthetic process, in Bronchi, Epithelial Cells, Cell Line, Transformed (PMID 36106344)
- [the compound affects lipid biosynthetic process] which results in increased abundance of Cholesterol Esters, in Bronchi, Epithelial Cells, Cell Line, Transformed (PMID 36106344)
- [the compound affects lipid biosynthetic process] which results in increased abundance of Lipids, in Bronchi, Epithelial Cells, Cell Line, Transformed (PMID 36106344)
- [the compound affects lipid biosynthetic process] which results in increased abundance of Lysophosphatidylcholines, in Bronchi, Epithelial Cells, Cell Line, Transformed (PMID 36106344)
- [the compound affects lipid biosynthetic process] which results in increased abundance of Phosphatidylglycerols, in Bronchi, Epithelial Cells, Cell Line, Transformed (PMID 36106344)
- [the compound affects lipid biosynthetic process] which results in increased abundance of Triglycerides, in Bronchi, Epithelial Cells, Cell Line, Transformed (PMID 36106344)
- (IR,2R)-2-(4'-(3-phenyl-ureido)-biphenyl-4-carbonyl)cyclopentanecarboxylic acid inhibits the reaction [[the compound affects lipid biosynthetic process] which results in increased abundance of Triglycerides], in Bronchi, Epithelial Cells, Cell Line, Transformed (PMID 36106344)
- ZLN005 inhibits the reaction [[the compound affects lipid biosynthetic process] which results in increased abundance of Triglycerides], in Bronchi, Epithelial Cells, Cell Line, Transformed (PMID 36106344)
- the compound results in increased negative regulation of mitochondrial membrane potential, in Keratinocytes, Cell Line (PMID 32142722)
- the compound results in increased negative regulation of mitochondrial membrane potential, in Lung, Bronchi, Epithelial Cells, Cell Line (PMID 37481222)
- the compound results in increased negative regulation of superoxide dismutase activity, in Keratinocytes, Cell Line (PMID 32142722)
- the compound results in increased positive regulation of apoptotic DNA fragmentation, in Keratinocytes, Cell Line (PMID 32142722)
- the compound results in increased positive regulation of apoptotic process, in Keratinocytes, Cell Line (PMID 26383629)
- the compound results in increased positive regulation of apoptotic process, in Lung, Bronchi, Epithelial Cells, Cell Line (PMID 37481222)
- [the compound results in increased and results in increased lipidation of and results in increased localization of MAP1LC3A protein] which results in increased positive regulation of autophagy, in Lung, Bronchi, Epithelial Cells, Cell Line (PMID 37481222)
- [the compound results in increased and results in increased lipidation of and results in increased localization of MAP1LC3B protein] which results in increased positive regulation of autophagy, in Lung, Bronchi, Epithelial Cells, Cell Line (PMID 37481222)
- the compound results in increased positive regulation of autophagy, in Lung, Bronchi, Epithelial Cells, Cell Line (PMID 37481222)
- VER 155008 inhibits the reaction [the compound results in increased positive regulation of autophagy], in Lung, Bronchi, Epithelial Cells, Cell Line (PMID 37481222)
- the compound results in increased positive regulation of cell death, in Keratinocytes, Cell Line (PMID 26383632)
- the compound results in decreased positive regulation of cell population proliferation, in Keratinocytes, Cell Line (PMID 26383629)
- veliparib promotes the reaction [the compound results in decreased positive regulation of cell population proliferation], in Keratinocytes, Cell Line (PMID 26383629)
- the compound results in increased positive regulation of NAD+ ADP-ribosyltransferase activity, in Keratinocytes, Cell Line (PMID 26383632)
- [[Ethanol co-treated with Hydrochloric Acid] results in decreased hydrolysis of the compound] which results in increased positive regulation of NAD+ ADP-ribosyltransferase activity, in Keratinocytes, Cell Line (PMID 26383632)
- veliparib inhibits the reaction [the compound results in increased positive regulation of NAD+ ADP-ribosyltransferase activity], in Keratinocytes, Cell Line (PMID 26383632)
- the compound results in increased positive regulation of NAD metabolic process, in Keratinocytes, Cell Line (PMID 26383629)
- [the compound results in increased positive regulation of NAD metabolic process] which results in decreased abundance of NAD, in Keratinocytes, Cell Line (PMID 26383629)
- veliparib inhibits the reaction [the compound results in increased positive regulation of NAD metabolic process], in Keratinocytes, Cell Line (PMID 26383629)
- veliparib inhibits the reaction [[the compound results in increased positive regulation of NAD metabolic process] which results in decreased abundance of NAD], in Keratinocytes, Cell Line (PMID 26383629)
- the compound results in increased positive regulation of necrotic cell death, in Keratinocytes, Cell Line (PMID 26383629)
- the compound results in increased positive regulation of reactive oxygen species biosynthetic process, in Keratinocytes, Cell Line, Mitochondria (PMID 32142722)
- U 0126 inhibits the reaction [the compound results in increased positive regulation of reactive oxygen species biosynthetic process], in Keratinocytes, Cell Line, Mitochondria (PMID 32142722)
- the compound results in increased protein poly-ADP-ribosylation, in Keratinocytes, Cell Line (PMID 26383629, 26383632)
- [[Ethanol co-treated with Hydrochloric Acid] results in decreased hydrolysis of the compound] which results in increased protein poly-ADP-ribosylation, in Keratinocytes, Cell Line (PMID 26383632)
- PARP1 protein promotes the reaction [the compound results in increased protein poly-ADP-ribosylation], in Keratinocytes, Cell Line (PMID 26383632)
- veliparib inhibits the reaction [the compound results in increased protein poly-ADP-ribosylation], in Keratinocytes, Cell Line (PMID 26383632)

Compound: 2-chloroethyl ethyl sulfide (MeSH C031278)
